Larocque2014 - Metabolic reconstruction of Clostridium difficile pathogenic strain 630 (iMLTC806cdf) (BioModels MODEL1409240004): Pyrimidine metabolism
Organism: Clostridioides difficile 630
76 reactions.

- ATP + CMP -> ADP + CDP in the cytosol. ATP:CMP phosphotransferase (EC 2.7.4.25, 2.7.4.14), no gene assigned.
- phosphoenolpyruvate + CDP -> pyruvate + CTP in the cytosol. phosphoenolpyruvate kinase (CDP) (EC 2.7.1.40), no gene assigned.
- H2O + CTP -> phosphate + CDP in the cytosol. CTP phosphohydrolase (EC 3.6.1.15), no gene assigned.
- CDP + reduced thioredoxin -> H2O + dCDP + oxidized thioredoxin in the cytosol. ribonucleotide-diphosphate reductase (CDP) (EC 1.17.4.1), no gene assigned.
- cytidine + dCTP <-> CMP + dCDP in the cytosol. dCTP:cytidine 5'-phosphotransferase (EC 2.7.1.48), no gene assigned.
- uridine + dCTP <-> uridine-5'-phosphate + dCDP in the cytosol. dCTP:uridine 5'-phosphotransferase (EC 2.7.1.48), no gene assigned.
- ATP + dCDP -> ADP + dCTP in the cytosol. nucleoside-diphosphate kinase (dCDP) (EC 2.7.4.6), no gene assigned.
- H2O + dCTP -> ammonia + dUTP in the cytosol. dCTP deaminase (EC 3.5.4.13), no gene assigned.
- H2O + dUTP -> diphosphate + dUMP in the cytosol. nucleoside-triphosphate diphosphatase (EC 3.6.1.23), no gene assigned.
- ATP + dUMP -> ADP + dUDP in the cytosol. ATP:dUMP phosphotransferase (EC 2.7.4.9), no gene assigned.
- uridine + dUTP <-> uridine-5'-phosphate + dUDP in the cytosol. dUTP:uridine 5'-phosphotransferase (EC 2.7.1.48), no gene assigned.
- cytidine + dUTP <-> CMP + dUDP in the cytosol. dUTP:cytidine 5'-phosphotransferase (EC 2.7.1.48), no gene assigned.
- ATP + dUDP -> ADP + dUTP in the cytosol. ATP:dUTP phosphotransferase (EC 2.7.4.6), no gene assigned.
- UTP + uridine <-> uridine-5'-phosphate + UDP in the cytosol. UTP:uridine 5'-phosphotransferase (EC 2.7.1.48), no gene assigned.
- ATP + uridine-5'-phosphate -> ADP + UDP in the cytosol. nucleoside-phosphate kinase (EC 2.7.4.22), no gene assigned.
- uridine + dTTP <-> dTDP + uridine-5'-phosphate in the cytosol. dTTP:uridine 5'-phosphotransferase (EC 2.7.1.48), no gene assigned.
- ATP + dTDP -> ADP + dTTP in the cytosol. nucleoside-diphosphate kinase (dTDP) (EC 2.7.4.6), no gene assigned.
- cytidine + dTTP <-> dTDP + CMP in the cytosol. dTTP:cytidine 5'-phosphotransferase (EC 2.7.1.48), no gene assigned.
- H2O + UDP <-> phosphate + uridine-5'-phosphate in the cytosol. UDP phosphohydrolase (EC 3.6.1.6), no gene assigned.
- ITP + uridine <-> IDP + uridine-5'-phosphate in the cytosol. ITP:uridine 5'-phosphotransferase (EC 2.7.1.48), no gene assigned.
- phosphoenolpyruvate + IDP -> pyruvate + ITP in the cytosol. phosphoenolpyruvate kinase (IDP) (EC 2.7.1.40), no gene assigned.
- ITP + cytidine <-> IDP + CMP in the cytosol. ITP:cytidine 5'-phosphotransferase (EC 2.7.1.48), no gene assigned.
- uridine + dATP <-> uridine-5'-phosphate + dADP in the cytosol. dATP:uridine 5'-phosphotransferase (EC 2.7.1.48), no gene assigned.
- cytidine + dATP <-> CMP + dADP in the cytosol. dATP:cytidine 5'-phosphotransferase (EC 2.7.1.48), no gene assigned.
- dGTP + uridine <-> uridine-5'-phosphate + dGDP in the cytosol. dGTP:uridine 5'-phosphotransferase (EC 2.7.1.48), no gene assigned.
- dGTP + cytidine <-> CMP + dGDP in the cytosol. dGTP:cytidine 5'-phosphotransferase (EC 2.7.1.48), no gene assigned.
- H+ + 5,10-methylenetetrahydrofolate + NADPH + dUMP -> dTMP + tetrahydrofolate + NADP+ in the cytosol. 5,10-methylenetetrahydrofolate,NADPH:dUMP C-methyltransferase (EC 2.1.1.148), no gene assigned.
- dTMP + ATP -> dTDP + ADP in the cytosol. dTMP kinase (EC 2.7.4.9), no gene assigned.
- 5,10-methylenetetrahydrofolate + dUMP <-> dTMP + 7,8-dihydrofolate monoglutamate in the cytosol. thymidylate synthase (EC 2.1.1.45), no gene assigned.
- H2O + dTMP -> phosphate + thymidine in the cytosol. Thymidylate 5'-phosphohydrolase (EC 3.1.3.35), no gene assigned.
- phosphate + thymidine <-> deoxyribose-1-phosphate + thymine in the cytosol. thymidine phosphorylase (EC 2.4.2.4), no gene assigned.
- H+ + NADPH + thymine -> NADP+ + 5,6-dihydrothymine in the cytosol. 5,6-dihydrothymine:NADP+ oxidoreductase (EC 1.3.1.2), no gene assigned.
- H2O + 5,6-dihydrothymine -> 3-ureido-isobutyrate in the cytosol. hydantoinase (EC 3.5.2.2), no gene assigned.
- H2O + 3-ureido-isobutyrate -> CO2 + ammonia + (R)-3-amino-2-methylpropanoate in the cytosol. 3-ureido-isobutyrate amidohydrolase (EC 3.5.1.6), no gene assigned.
- ATP + thymidine -> dTMP + ADP in the cytosol. thymidine kinase (EC 2.7.1.21), no gene assigned.
- H+ + NADPH + oxidized thioredoxin -> NADP+ + reduced thioredoxin in the cytosol. thioredoxin-disulfide reductase (EC 1.8.1.9), no gene assigned.
- UDP + reduced thioredoxin -> H2O + dUDP + oxidized thioredoxin in the cytosol. ribonucleotide-diphosphate reductase (UDP) (EC 1.17.4.1), no gene assigned.
- ATP + CDP -> ADP + CTP in the cytosol. nucleoside-diphosphate kinase (CDP) (EC 2.7.4.6), no gene assigned.
- 2 H2O + CTP <-> 2 phosphate + CMP in the cytosol. CTP diphosphohydrolase (diphosphate-forming) (EC 3.6.1.5), no gene assigned.
- CTP + FMNH2 -> H2O + dCTP + FMN in the cytosol. ribonucleotide-triphosphate reductase (CTP), no gene assigned.
- H2O + CDP <-> phosphate + CMP in the cytosol. CDP phosphohydrolase (EC 3.6.1.6), no gene assigned.
- phosphate + uridine -> uracil + alpha-D-ribose-1-phosphate in the cytosol. uridine:phosphate alpha-D-ribosyltransferase (EC 2.4.2.3), no gene assigned.
- phosphate + cytidine <-> alpha-D-ribose-1-phosphate + cytosine in the cytosol. pyrimidine-nucleoside phosphorylase (EC 2.4.2.2), no gene assigned.
- H2O + cytosine -> ammonia + uracil in the cytosol. cytosine deaminase (EC 3.5.4.1), no gene assigned.
- H+ + NADPH + uracil -> NADP+ + 5,6-dihydrouracil in the cytosol. 5,6-dihydrouracil:NADP+ oxidoreductase (EC 1.3.1.2), no gene assigned.
- H2O + 5,6-dihydrouracil -> 3-ureidopropionate in the cytosol. 5,6-Dihydrouracil amidohydrolase (EC 3.5.2.2), no gene assigned.
- H2O + 3-ureidopropionate -> CO2 + ammonia + beta-alanine in the cytosol. N-carbamoyl-beta-alanine amidohydrolase (EC 3.5.1.6), no gene assigned.
- uracil + 5-phospho-alpha-D-ribose 1-diphosphate -> uridine-5'-phosphate + diphosphate in the cytosol. uracil phosphoribosyltransferase (EC 2.4.2.9), no gene assigned.
- H2O + uridine <-> D-ribose + uracil in the cytosol. uridine ribohydrolase (EC 3.2.2.3), no gene assigned.
- ATP + uridine -> ADP + uridine-5'-phosphate in the cytosol. ATP:uridine 5'-phosphotransferase (EC 2.7.1.48), no gene assigned.
- H2O + 2 ATP + H+ + bicarbonate + L-glutamine -> L-glutamate + phosphate + 2 ADP + carbamoyl-phosphate in the cytosol. carbamoyl-phosphate synthase (glutamine-hydrolysing) (part 1) (EC 6.3.5.5), no gene assigned.
- L-aspartate + carbamoyl-phosphate -> phosphate + N-carbamoyl-L-aspartate in the cytosol. aspartate carbamoyltransferase (EC 2.1.3.2), no gene assigned.
- N-carbamoyl-L-aspartate -> H2O + (S)-dihydroorotate in the cytosol. dihydroorotase (EC 3.5.2.3), no gene assigned.
- NAD+ + (S)-dihydroorotate <-> NADH + H+ + orotate in the cytosol. (S)-dihydroorotate:NAD+ oxidoreductase (EC 1.3.1.14), no gene assigned.
- fumarate + (S)-dihydroorotate <-> succinate + orotate in the cytosol. (S)-dihydroorotate:fumarate oxidoreductase (EC 1.3.98.1), no gene assigned.
- 5-phospho-alpha-D-ribose 1-diphosphate + orotate -> diphosphate + orotidine-5'-phosphate in the cytosol. orotate phosphoribosyltransferase (EC 2.4.2.10), no gene assigned.
- orotidine-5'-phosphate -> CO2 + uridine-5'-phosphate in the cytosol. orotidine-5'-phosphate decarboxylase (EC 4.1.1.23), no gene assigned.
- ubiquinone-8 + (S)-dihydroorotate -> ubiquinol-8 + orotate in the cytosol. (S)-dihydroorotate:quinone oxidoreductase (EC 1.3.5.2), no gene assigned.
- uridine + GTP -> uridine-5'-phosphate + GDP in the cytosol. GTP:uridine 5'-phosphotransferase (EC 2.7.1.48), no gene assigned.
- ATP + UDP -> ADP + UTP in the cytosol. nucleoside-diphosphate kinase (UDP) (EC 2.7.4.6), no gene assigned.
- UTP + FMNH2 -> H2O + dUTP + FMN in the cytosol. ribonucleotide-triphosphate reductase (UTP), no gene assigned.
- 2 H2O + UTP -> 2 phosphate + uridine-5'-phosphate in the cytosol. UTP diphosphohydrolase (EC 3.6.1.5), no gene assigned.
- H2O + ATP + UTP + L-glutamine -> L-glutamate + phosphate + ADP + CTP in the cytosol. CTP synthase (EC 6.3.4.2), no gene assigned.
- UTP + cytidine <-> UDP + CMP in the cytosol. UTP:cytidine 5'-phosphotransferase Formate acetyltransferase-glycine dihydroflavodoxin:S-adenosyl-L-methionine oxidoreductase (S-adenosyl-L-methionine cleaving) (EC 2.7.1.48), no gene assigned.
- H2O + UTP <-> phosphate + UDP in the cytosol. UTP phosphohydrolase (EC 3.6.1.15), no gene assigned.
- H2O + dCMP <-> phosphate + deoxycytidine in the cytosol. 2'-Deoxycytidine 5'-monophosphate phosphohydrolase (EC 3.1.3.5), no gene assigned.
- H2O + deoxycytidine -> ammonia + deoxyuridine in the cytosol. deoxycytidine aminohydrolase (EC 3.5.4.14), no gene assigned.
- phosphate + deoxyuridine -> uracil + deoxyribose-1-phosphate in the cytosol. deoxyuridine:phosphate ribosyltransferase (EC 2.4.2.23), no gene assigned.
- 2 ATP + H+ + ammonia + bicarbonate -> phosphate + 2 ADP + carbamoyl-phosphate in the cytosol. carbamoyl-phosphate synthase (glutamine-hydrolysing) (part 2) (EC 6.3.5.5), no gene assigned.
- phosphoenolpyruvate + UDP -> pyruvate + UTP in the cytosol. phosphoenolpyruvate kinase (UDP) (EC 2.7.1.40), no gene assigned.
- ATP + dCMP -> ADP + dCDP in the cytosol. ATP:dCMP phosphotransferase (EC 2.7.4.25, 2.7.4.14), no gene assigned.
- H2O + dCMP -> ammonia + dUMP in the cytosol. dCMP deaminase (EC 3.5.4.12), no gene assigned.
- H2O + pseudouridine 5'-phosphate -> uracil + D-ribose-5-phosphate in the cytosol. pseudouridine-5'-phosphate glycosidase (EC 4.2.1.70), no gene assigned.
- ammonia + uridine <-> H2O + cytidine in the cytosol. cytidine aminohydrolase (EC 3.5.4.5), no gene assigned.
- ATP + cytidine -> ADP + CMP in the cytosol. ATP:cytidine 5'-phosphotransferase (EC 2.7.1.48), no gene assigned.
- cytidine + GTP -> CMP + GDP in the cytosol. GTP:cytidine 5'-phosphotransferase (EC 2.7.1.48), no gene assigned.